Organism: Azoarcus olearius

Sub-pathway: L-seryl-tRNA(Sec) from L-serine and tRNA(Sec)
Step 1 of 1: Serine--tRNA ligase, gene serS (azo1369), UniProt A1K581, EC 6.1.1.11
  tRNA(Ser) + L-serine + ATP = L-seryl-tRNA(Ser) + AMP + diphosphate + H(+) [RHEA:12292]
  tRNA(Sec) + L-serine + ATP = L-seryl-tRNA(Sec) + AMP + diphosphate + H(+) [RHEA:42580]
  Location: Cytoplasm
  Function: Catalyzes the attachment of serine to tRNA(Ser). Is also able to aminoacylate tRNA(Sec) with serine, to form the misacylated tRNA L-seryl-tRNA(Sec), which will be further converted into selenocysteinyl-tRNA(Sec).
  Evidence for the pathway: by sequence model

Pathway: selenocysteinyl-tRNA(Sec) biosynthesis (aminoacyl-trna biosynthesis) in Azoarcus olearius.
